Reaction: D-glucose + avenacin A-2 = des-acyl avenacin A + benzoyl-beta-D-glucoside
Mass and charge balanced.

The same reaction in each source database:
- MetaCyc: des-acyl avenacin A + benzoyl-beta-D-glucopyranose => avenacin A-2 + D-glucopyranose

Names: des-acyl avenacin A  acyltransferase
EC numbers: 2.3.1
Source identifiers: MetaCyc RXN-15389
MetaNetX MNXR196873
